ABCB1: innate immunity interactions
Curated in InnateDB. Organism: Homo sapiens.

ABCB1 physically associates with NLRP3 gene (physical association). chromatin immunoprecipitation assay, endothelial cell, umbilical vein endothelial cell line, PMID 25202020